SSZ1 (SGD:S000001106)
GO-CAM causal activity model. Organism: Saccharomyces cerevisiae S288C.

Annotated activities:
- SSZ1 has heat shock protein binding [physical interaction: PMID 11274393]
- SSZ1 acts in translational frameshifting [mutant phenotype: PMID 16607023]
- SSZ1 acts in regulation of translational fidelity [mutant phenotype: PMID 15456889]
- SSZ1 acts in rRNA processing [mutant phenotype: PMID 20368619]
- SSZ1 acts in 'de novo' cotranslational protein folding [mutant phenotype: PMID 11274393]
- SSZ1 acts in cytoplasmic translation [mutant phenotype: PMID 11929994]
- SSZ1 has protein-folding chaperone binding [physical interaction: PMID 11274393]
Other statements:
- SSZ1 (located in cytoplasm) [direct assay: PMID 10792726]